EC 2.4.2.1: purine-nucleoside phosphorylase (BRENDA) (part 6 of 13)
Reaction: purine deoxyribonucleoside + phosphate = purine + 2-deoxy-alpha-D-ribose 1-phosphate

Stepniak, K.; Girstun, A.; Wielgus-Kutrowska, B.; Staro?, K.; Bzowska, A. Cloning, expression, purification, and some properties of calf purine nucleoside phosphorylase (2007), Nucleosides Nucleotides Nucleic Acids, 26, 855-859.
Organisms: Bos taurus
Protein: calf
Source tissue: spleen
Cloning: expression in Escherichia coli BL21 (DE3). The enzyme shows high activity and behavior similar to the protein isolated from mammalian tissue. Thus it can fully replace the non-recombinant PNP
Names used: PNP

Antosiewicz, J.; Wielgus-Kutrowska, B.; Dlugosz, M.; Holy, A.; Bzowska, A. Kinetics of binding of multisubstrate analogue inhibitor (2-amino-9-[2-(phosphonomethoxy)ethyl]-6-sulfanylpurine) with trimeric purine nucleoside phosphorylase (2007), Nucleosides Nucleotides Nucleic Acids, 26, 969-974.
Organisms: Cellulomonas sp.
Inhibitors (-): 2-amino-9-[2-(phosphonomethoxy)ethyl]-6-sulfanylpurine (kinetics of binding of multisubstrate analogue inhibitor; kinetics of binding of the multisubstrate analogue inhibitor 2-amino-9-[2-(phosphonomethoxy)ethyl]-6-sulfanylpurine with the trimeric purine nucleoside phosphorylase)

Glavas-Obrovac, L.; Suver, M.; Hikishima, S.; Yokomatsu, T.; Bzowska, A. Inhibitory properties of nucleotides with difluoromethylenephosphonic acid as a phosphate mimic versus calf spleen purine nucleoside phosphorylase and effect of these analogues on the viability of human blood lymphocytes (2007), Nucleosides Nucleotides Nucleic Acids, 26, 989-993.
Organisms: Bos taurus
Protein: calf
Inhibitors (-): 9-(5,5-difluoro-5-phosphopentyl)guanine
Source tissue: spleen
Names used: PNP

Breer, K.; Girstun, A.; Wielgus-Kutrowska, B.; Staro?, K.; Bzowska, A. Overexpression, purification and characterization of functional calf purine nucleoside phosphorylase (PNP) (2008), Protein Expr. Purif., 61, 122-130.
Organisms: Bos taurus
Protein: PNP (P55859)
Substrates and products: 7-methylguanosine + phosphate -> 7-methylguanine + alpha-D-ribose 1-phosphate; inosine + phosphate -> hypoxanthine + alpha-D-ribose 1-phosphate
Inhibitors (-): 9-(5',5'-difluoro-5'-phosphonopentyl)-9-deazaguanine; guanine; hypoxanthine
Ki: 0.0000033 mM for 9-(5',5'-difluoro-5'-phosphonopentyl)-9-deazaguanine (pH 7.0, 25°C, in the presence of 1 mM phosphate); 0.0016 mM for hypoxanthine (pH 7.0, 25°C); 0.0025 mM for guanine (pH 7.0, 25°C)
KM: 0.0134 mM for Inosine (pH 7.0, 25°C, recombinant enzyme); 0.0168 mM for 7-methylguanosine (pH 7.0, 25°C, recombinant enzyme)
Specific activity: 0.0307 µmol/min/mg (inosine as a variable substrate)
Cloning: expression in Escherichia coli
Names used: PNP

Shi, Z.; Yang, W.Z.; Lin-Chao, S.; Chak, K.F.; Yuan, H.S. Crystal structure of Escherichia coli PNPase: Central channel residues are involved in processive RNA degradation (2008), RNA, 14, 2361-2371.
Organisms: Escherichia coli
Variants: the C-terminal KH/S1 domain-truncated mutant binds and cleaves RNA less efficiently with an eightfold reduced binding affinity. The mutant forms a less stable trimer than the full-length PNPase. The crystal structure of DeltaKH/S1 is more expanded, containing a slightly wider central channel than that of the wild-type PNPase, suggesting that the KH/S1 domain helps PNPase to assemble into a more compact trimer, and it regulates the channel size allosterically
Crystal structure: crystal structures of the wild-type and a C-terminal KH/S1 domain-truncated mutant of PNPase at resolutions of 2.6 A and 2.8 A, respectively
Names used: PNPase

Furman, R.R.; Hoelzer, D. Purine nucleoside phosphorylase inhibition as a novel therapeutic approach for B-cell lymphoid malignancies (2007), Semin. Oncol., 34, S29-S34.
Organisms: Homo sapiens
Natural substrates and products: 2'-deoxyguanosine + phosphate -> guanine + 2-deoxy-alpha-D-ribose 1-phosphate
Inhibitors (-): forodesine (a highly potent, orally active, rationally designed PNP inhibitor, that is active in preclinical studies with malignant cells and clinical utility against T-cell acute lymphoblastic leukemia and cutaneous T-cell lymphoma; a highly potent, orally active, rationally designed PNP inhibitor, use for the management of some B-cell malignancies)
Application: medicine (endogenous PNP deficiency leads to specific T-cell immunodeficiency, a genetic disease. PNP inhibition leads to the elevation of 2'-deoxyguanosine levels and accumulation of intracellular deoxyguanosine 5'-triphosphate, inducing cellular apoptosis. Forodesine is a highly potent, orally active, rationally designed PNP inhibitor that is active in preclinical studies with malignant cells and clinical utility against T-cell acute lymphoblastic leukemia and cutaneous T-cell lymphoma); medicine (purine nucleoside phosphorylase inhibition is a novel therapeutic approach for B-cell lymphoid malignancies)
Names used: PNP

Kang, Y.N.; Zhang, Y.; Allan, P.W.; Parker, W.B.; Ting, J.W.; Chang, C.Y.; Ealick, S.E. Structure of grouper iridovirus purine nucleoside phosphorylase (2010), Acta Crystallogr. Sect. D, 66, 155-162.
Organisms: grouper iridovirus
Substrates and products: 2'-deoxyguanosine + phosphate -> guanine + alpha-D-2-deoxyribose 1-phosphate; 2'-deoxyinosine + phosphate -> alpha-D-2-deoxyribose 1-phosphate + hypoxanthine; adenosine + phosphate -> adenine + alpha-D-ribose 1-phosphate; guanosine + phosphate -> guanine + alpha-D-ribose 1-phosphate; inosine + phosphate -> hypoxanthine + alpha-D-ribose 1-phosphate
Specific activity: 0.00075 µmol/min/mg (substrate adenosine, pH 7.4); 0.95 µmol/min/mg (substrate 2'-deoxyinosine, pH 7.4); 1.17 µmol/min/mg (substrate 2'-deoxyguanosine, pH 7.4); 2.2 µmol/min/mg (substrate guanosine, pH 7.4); 3.47 µmol/min/mg (substrate inosine, pH 7.4)
Crystal structure: to 2.4 A resolution, space group R3. alpha/beta structure with a nine-stranded mixed beta-barrel flanked by a total of nine alpha-helices. The predicted phosphate-binding and ribose-binding sites are occupied by a phosphate ion and a Tris molecule, respectively

Pereira, H.M.; Rezende, M.M.; Castilho, M.S.; Oliva, G.; Garratt, R.C. Adenosine binding to low-molecular-weight purine nucleoside phosphorylase: the structural basis for recognition based on its complex with the enzyme from Schistosoma mansoni (2010), Acta Crystallogr. Sect. D, 66, 73-79.
Organisms: Schistosoma mansoni
Protein: Q9BMI9
Substrates and products: adenosine + phosphate -> adenine + alpha-D-ribose 1-phosphate; inosine + phosphate -> hypoxanthine + alpha-D-ribose 1-phosphate
Inhibitors (-): adenosine (binds to enzyme and behaves as a weak inhibitor of inosine phosphorolysis)
IC50: 0.082 mM for adenosine (pH 7.0)
Crystal structure: in complex with adenine, adenosine, inosine, and hypoxanthine to 1.4 A resolution

Hou, Q.M.; Liu, X.; Brostromer, E.; Li, L.F.; Su, X.D. Preliminary crystallographic studies of purine nucleoside phosphorylase from the cariogenic pathogen Streptococcus mutans (2009), Acta Crystallogr. Sect. F, 65, 1289-1291.
Organisms: Streptococcus mutans
Subunits: x * 33000, recombinant protein including His-tag
Molecular weight: 33000 Da (x * 33000, recombinant protein including His-tag)
Crystal structure: to 1.6 A resolution, space group H3
Cloning: expression in Escherichia coli
Purification: recombinant enzyme

Pereira, H.M.; Berdini, V.; Ferri, M.R.; Cleasby, A.; Garratt, R.C. Crystal structure of Schistosoma purine nucleoside phosphorylase complexed with a novel monocyclic inhibitor (2010), Acta Trop., 114, 97-102.
Organisms: Schistosoma mansoni
Protein: Q9BMI9
Inhibitors (-): 1-[4-(2,4-dimethylphenyl)-1,3-thiazol-2-yl]guanidine (0.1 mM , 79.5% inhibition); 1-[4-(4-methylphenyl)-1,3-thiazol-2-yl]guanidine (0.1 mM , 70.6% inhibition); 6-amino-5-bromopyrimidine-2,4(1H,3H)-dione (formation of eight hydrogen bonds with key residues in the active site E203, N245 and T244)
IC50: 0.0013 mM for 6-amino-5-bromopyrimidine-2,4(1H,3H)-dione (pH 7.0)
Crystal structure: in complex with inhibitor 6-amino-5-bromopyrimidine-2,4(1H,3H)-dione, to 1.9 A resolution

Timmers, L.F.; Caceres, R.A.; Vivan, A.L.; Gava, L.M.; Dias, R.; Ducati, R.G.; Basso, L.A.; Santos, D.S.; de Azevedo, W.F. Structural studies of human purine nucleoside phosphorylase: towards a new specific empirical scoring function (2008), Arch. Biochem. Biophys., 479, 28-38.
Organisms: Homo sapiens
Protein: PNP (P00491)
Crystal structure: in complex with 2-mercapto-4(3H)-quinazolinone at 2.7 A resolution, application to predict ligand positions obtained in docking simulations
Application: analysis (development of a set of empirical scoring functions and its application to evaluate binding affinities and docking results)

Todorova, N.A.; Schwarz, F.P. Effect of the phosphate substrate on drug-inhibitor binding to human purine nucleoside phosphorylase (2008), Arch. Biochem. Biophys., 480, 122-131.
Organisms: Homo sapiens
Substrates and products: 7-methylguanosine + phosphate -> 7-methylguanine + alpha-D-ribose 1-phosphate
Inhibitors (-): 9-benzylguanine (isothermal titration calorimetry study. At 25°C, the tighter 9-benzylguanine binding reaction goes from an enthalpically-driven reaction in the absence of phosphate to an entropically-driven reaction at 10 mM phosphate, and the enthalpically-driven nature of the binding reaction is restored at 75 mM phosphate. Bound phosphate affects the interactions of the side-chains with the ribose catalytic site. 9-Benzylguanine interacts with Phe159 from an adjacent subunit); acyclovir (isothermal titration calorimetry study. At 25°C and with an increase in the phosphate concentration from 0 to 50 mM, acyclovir binding becomes more entropically-driven); ganciclovir (isothermal titration calorimetry study. At 25°C and with an increase in the phosphate concentration from 0 to 50 mM, ganciclovir binding becomes more enthalpically-driven)
KM: 9.2 mM for 7-methylguanosine (presence of 50 mM phosphate, pH 7.0); 12.5 mM for 7-methylguanosine (presence of 50 mM phosphate, pH 7.0); 13 mM for 7-methylguanosine (presence of 100 mM phosphate, pH 7.0); 13.9 mM for 7-methylguanosine (presence of 100 mM phosphate, pH 7.0); 16.3 mM for 7-methylguanosine (presence of 100 mM phosphate, pH 7.0); 39.3 mM for 7-methylguanosine (presence of 50 mM phosphate, pH 7.0)
kcat: 6.23 s-1 for 7-methylguanosine (presence of 100 mM phosphate, pH 7.0); 9.2 s-1 for 7-methylguanosine (presence of 50 mM phosphate, pH 7.0); 20.4 s-1 for 7-methylguanosine (presence of 50 mM phosphate, pH 7.0); 23 s-1 for 7-methylguanosine (presence of 100 mM phosphate, pH 7.0); 24.7 s-1 for 7-methylguanosine (presence of 100 mM phosphate, pH 7.0); 73.1 s-1 for 7-methylguanosine (presence of 50 mM phosphate, pH 7.0)
kcat/KM: 240 mM-1 s-1 for 7-methylguanosine (presence of 50 mM phosphate, pH 7.0); 488 mM-1 s-1 for 7-methylguanosine (presence of 100 mM phosphate, pH 7.0); 1548 mM-1 s-1 for 7-methylguanosine (presence of 100 mM phosphate, pH 7.0); 1674 mM-1 s-1 for 7-methylguanosine (presence of 100 mM phosphate, pH 7.0); 2256 mM-1 s-1 for 7-methylguanosine (presence of 50 mM phosphate, pH 7.0); 5860 mM-1 s-1 for 7-methylguanosine (presence of 50 mM phosphate, pH 7.0)
Specific activity: 12 µmol/min/mg (presence of 100 mM phosphate, pH 7.0); 20 µmol/min/mg (presence of 50 mM phosphate, pH 7.0); 41 µmol/min/mg (presence of 50 mM phosphate, pH 7.0); 46 µmol/min/mg (presence of 100 mM phosphate, pH 7.0); 47 µmol/min/mg (presence of 100 mM phosphate, pH 7.0); 139 µmol/min/mg (presence of 50 mM phosphate, pH 7.0)
Subunits: monomer (partial dissociation of the purine nucleotide phosphates trimer into monomers below 60 nM); trimer (partial dissociation of the purine nucleotide phosphates trimer into monomers below 60 nM)

Ducati, R.G.; Santos, D.S.; Basso, L.A. Substrate specificity and kinetic mechanism of purine nucleoside phosphorylase from Mycobacterium tuberculosis (2009), Arch. Biochem. Biophys., 486, 155-164.
Organisms: Mycobacterium tuberculosis
Reaction and mechanism: purine ribonucleoside + phosphate = purine + alpha-D-ribose 1-phosphate (steady-state ordered bi bi kinetic mechanism, in which phosphate binds first followed by 2'-deoxyguanosine, and ribose 1-phosphate dissociates first followed by guanine. A general acid is essential for both catalysis and 2'-deoxyguanosine binding, and deprotonation of a group abolishes phosphate binding. Product release contributes to the rate-limiting step)
Substrates and products: 2'-deoxyguanosine + phosphate -> guanine + 2-deoxy-alpha-D-ribose 1-phosphate; 2'-deoxyinosine + phosphate -> 2-deoxy-alpha-D-ribose 1-phosphate + hypoxanthine; 2-amino-6-mercapto-7-methylpurine ribonucleoside + phosphate -> alpha-D-ribose 1-phosphate + 2-amino-6-mercapto-7-methylpurine; 7-methylguanosine + phosphate -> 7-methylguanine + alpha-D-ribose 1-phosphate; 7-methylinosine + phosphate -> 7-methylhypoxanthine + alpha-D-ribose 1-phosphate; guanosine + phosphate -> guanine + alpha-D-ribose 1-phosphate; inosine + phosphate -> hypoxanthine + alpha-D-ribose 1-phosphate; enzyme is more specific to natural 6-oxopurine nucleosides and synthetic compounds, and does not catalyze the phosphorolysis of adenosine
KM: 0.012 mM for guanosine (pH 7.0, 25°C); 0.015 mM for 2'-deoxyguanosine (pH 7.0, 25°C); 0.029 mM for 2-amino-6-mercapto-7-methylpurine ribonucleoside; 0.033 mM for 7-Methylinosine (pH 7.0, 25°C); 0.04 mM for Inosine (pH 7.0, 25°C); 0.068 mM for 2'-deoxyinosine (pH 7.0, 25°C); 0.427 mM for phosphate (cosubstrate 2-amino-6-mercapto-7-methylpurine ribonucleoside, pH 7.0, 25°C); 0.427 mM for phosphate (cosubstrate 7-methylinosine, pH 7.0, 25°C); 0.583 mM for phosphate (cosubstrate inosine, pH 7.0, 25°C); 1.131 mM for phosphate (cosubstrate 2'-deoxyinosine, pH 7.0, 25°C); 1.345 mM for phosphate (cosubstrate guanosine, pH 7.0, 25°C); 2.349 mM for phosphate (cosubstrate 2'-deoxyguanosine, pH 7.0, 25°C)
kcat: 3.5 s-1 for phosphate (cosubstrate guanosine, pH 7.0, 25°C); 4 s-1 for guanosine (pH 7.0, 25°C); 4.9 s-1 for phosphate (cosubstrate 2'-deoxyguanosine, pH 7.0, 25°C); 4.9 s-1 for phosphate (cosubstrate inosine, pH 7.0, 25°C); 5.1 s-1 for 2'-deoxyguanosine (pH 7.0, 25°C); 5.4 s-1 for Inosine (pH 7.0, 25°C); 6.9 s-1 for phosphate (cosubstrate 2'-deoxyinosine, pH 7.0, 25°C); 7.5 s-1 for 2'-deoxyinosine (pH 7.0, 25°C); 13.3 s-1 for phosphate (cosubstrate 7-methylinosine, pH 7.0, 25°C); 17.3 s-1 for 2-amino-6-mercapto-7-methylpurine ribonucleoside; 17.9 s-1 for phosphate (cosubstrate 2-amino-6-mercapto-7-methylpurine ribonucleoside, pH 7.0, 25°C); 18 s-1 for 7-Methylinosine (pH 7.0, 25°C)
kcat/KM: 2.1 mM-1 s-1 for phosphate (cosubstrate 2'-deoxyguanosine, pH 7.0, 25°C); 2.6 mM-1 s-1 for phosphate (cosubstrate guanosine, pH 7.0, 25°C); 6.1 mM-1 s-1 for phosphate (cosubstrate 2'-deoxyinosine, pH 7.0, 25°C); 31 mM-1 s-1 for phosphate (cosubstrate 7-methylinosine, pH 7.0, 25°C); 42 mM-1 s-1 for phosphate (cosubstrate 2-amino-6-mercapto-7-methylpurine ribonucleoside, pH 7.0, 25°C); 110 mM-1 s-1 for 2'-deoxyinosine (pH 7.0, 25°C); 140 mM-1 s-1 for Inosine (pH 7.0, 25°C); 330 mM-1 s-1 for guanosine (pH 7.0, 25°C); 340 mM-1 s-1 for 2'-deoxyguanosine (pH 7.0, 25°C); 550 mM-1 s-1 for 7-Methylinosine (pH 7.0, 25°C); 600 mM-1 s-1 for 2-amino-6-mercapto-7-methylpurine ribonucleoside; 8400 mM-1 s-1 for phosphate (cosubstrate inosine, pH 7.0, 25°C)
Cloning: expression in Escherichia coli

Breer, K.; Wielgus-Kutrowska, B.; Girstun, A.; Staro?, K.; Hashimoto, M.; Hikishima, S.; Yokomatsu, T.; Bzowska, A. Overexpressed proteins may act as mops removing their ligands from the host cells: a case study of calf PNP (2010), Biochem. Biophys. Res. Commun., 391, 1203-1209.
Organisms: Bos taurus
Protein: calf
Inhibitors (-): 9-(5',5'-difluoro-5'-phosphonopentyl)-9-deazaguanine (multisubstrate analogue inhibitor. Upon titration of the recombinant enzyme, endothermic as well as exothermic signals are obtained. Part of the recombinant enzyme forms a complex with its product, hypoxanthine, although hypoxanthine was not present at any purification stage except for its natural occurrence in Escherichia coli cells. Binding of hypoxanthine is accompanied with a large negative change of the free enthalpy, and therefore the replacement of hypoxanthine by 9-(5',5'-difluoro-5'-phosphonopentyl)-9-deazaguanine yields a positive heat signal)
Cloning: expression in Escherichia coli

Ghanem, M.; Li, L.; Wing, C.; Schramm, V.L. Altered thermodynamics from remote mutations altering human toward bovine purine nucleoside phosphorylase (2008), Biochemistry, 47, 2559-2564.
Organisms: Bos taurus, Homo sapiens
Substrates and products: guanosine + phosphate -> guanine + alpha-D-ribose 1-phosphate [Homo sapiens, Bos taurus]; inosine + phosphate -> hypoxanthine + alpha-D-ribose 1-phosphate [Homo sapiens, Bos taurus]
Inhibitors (-): DADMe-immucillin-G [Homo sapiens]; DADMe-immucillin-H [Homo sapiens]; immucillin-G [Homo sapiens]; immucillin-H [Homo sapiens]
Ki: 0.000000034 mM for DADMe-immucillin-G (wild-tpe, pH 7.4, 25°C) [Homo sapiens]; 0.000000121 mM for DADMe-immucillin-G (mutant L22E/H104R, pH 7.4, 25°C) [Homo sapiens]; 0.000000133 mM for immucillin-G (wild-tpe, pH 7.4, 25°C) [Homo sapiens]; 0.000000175 mM for immucillin-G (mutant L22E/H104R, pH 7.4, 25°C) [Homo sapiens]; 0.00000024 mM for DADMe-immucillin-H (mutant L22E/H104R, pH 7.4, 25°C) [Homo sapiens]; 0.00000035 mM for DADMe-immucillin-H (wild-tpe, pH 7.4, 25°C) [Homo sapiens]; 0.00000067 mM for immucillin-H (mutant L22E/H104R, pH 7.4, 25°C) [Homo sapiens]; 0.000001 mM for immucillin-H (wild-tpe, pH 7.4, 25°C) [Homo sapiens]
KM: 0.016 mM for Inosine (pH 7.4, 25°C) [Bos taurus]; 0.027 mM for Inosine (mutant L22E/H104R, pH 7.4, 25°C) [Homo sapiens]; 0.03 mM for Inosine (wild-tpe, pH 7.4, 25°C) [Homo sapiens]; 0.042 mM for guanosine (wild-tpe, pH 7.4, 25°C) [Homo sapiens]; 0.047 mM for guanosine (mutant L22E/H104R, pH 7.4, 25°C) [Homo sapiens]; 0.049 mM for guanosine (pH 7.4, 25°C) [Bos taurus]
kcat: 20 s-1 for Inosine (pH 7.4, 25°C) [Bos taurus]; 27 s-1 for guanosine (pH 7.4, 25°C) [Bos taurus]; 30 s-1 for guanosine (mutant L22E/H104R, pH 7.4, 25°C) [Homo sapiens]; 31 s-1 for guanosine (wild-tpe, pH 7.4, 25°C) [Homo sapiens]; 31.5 s-1 for Inosine (mutant L22E/H104R, pH 7.4, 25°C) [Homo sapiens]; 40 s-1 for Inosine (wild-tpe, pH 7.4, 25°C) [Homo sapiens]
kcat/KM: 550 mM-1 s-1 for guanosine (pH 7.4, 25°C) [Bos taurus]; 630 mM-1 s-1 for guanosine (mutant L22E/H104R, pH 7.4, 25°C) [Homo sapiens]; 730 mM-1 s-1 for guanosine (wild-tpe, pH 7.4, 25°C) [Homo sapiens]; 1200 mM-1 s-1 for Inosine (mutant L22E/H104R, pH 7.4, 25°C) [Homo sapiens]; 1250 mM-1 s-1 for Inosine (pH 7.4, 25°C) [Bos taurus]; 1300 mM-1 s-1 for Inosine (wild-tpe, pH 7.4, 25°C) [Homo sapiens]
Variants: L22E/H104R (mutation of human toward bovine purine nucleoside phosphorylase. Mutant is similar to human purine nucleoside phosphorylase in steady-state kinetic properties. Inhibitor DADMe-immucillin-G is an excellent mimic of the transition states for both human purine nucleoside phosphorylase and the mutant with a preference for the mutant. Thermodynamic parameters establish the mutant to be catalytically more efficient than the parent enzyme and reveal differences in the entropic component of catalysis) [Homo sapiens, Bos taurus]

Luo, M.; Li, L.; Schramm, V.L. Remote mutations alter transition-state structure of human purine nucleoside phosphorylase (2008), Biochemistry, 47, 2565-2576.
Organisms: Homo sapiens
Variants: K22E/H104R (the transition state of the mutant is fully dissociative, N7-protonated hypoxanthine with C1'-N9 distance above 3.0 A, with partial participation of phosphate, C1-Ophosphate distance is 2.26 A, 2'-C-exo-ribosyl ring pucker and the O5'-C5'-C4'-O4' dihedral angle near 60°. The transition state of the mutant is altered from the fully dissociative DN*AN character for the human wild-type purine nucleoside phosphorylase to a late phosphate-associative character)

Li, L.; Luo, M.; Ghanem, M.; Taylor, E.A.; Schramm, V.L. Second-sphere amino acids contribute to transition-state structure in bovine purine nucleoside phosphorylase (2008), Biochemistry, 47, 2577-2583.
Organisms: Bos taurus, Homo sapiens
Protein: PNP (P55859) [Bos taurus]; PNP (P00491) [Homo sapiens]
Substrates and products: inosine + phosphate -> hypoxanthine + alpha-D-ribose 1-phosphate [Homo sapiens, Bos taurus]
KM: 0.032 mM for Inosine (wild-type, pH 7.5, 25°C) [Bos taurus]; 0.038 mM for Inosine (mutant V39T/N123L/R210Q, pH 7.5, 25°C) [Bos taurus]; 0.039 mM for Inosine (mutant N123L/R210Q, pH 7.5, 25°C) [Bos taurus]; 0.04 mM for Inosine (pH 7.5, 25°C) [Homo sapiens]
kcat: 25 s-1 for Inosine (mutant N123L/R210Q, pH 7.5, 25°C) [Bos taurus]; 38 s-1 for Inosine (mutant V39T/N123L/R210Q, pH 7.5, 25°C) [Bos taurus]; 44 s-1 for Inosine (wild-type, pH 7.5, 25°C) [Bos taurus]; 56 s-1 for Inosine (pH 7.5, 25°C) [Homo sapiens]
kcat/KM: 600 mM-1 s-1 for Inosine (mutant N123L/R210Q, pH 7.5, 25°C) [Bos taurus]; 1000 mM-1 s-1 for Inosine (mutant V39T/N123L/R210Q, pH 7.5, 25°C) [Bos taurus]; 1400 mM-1 s-1 for Inosine (pH 7.5, 25°C) [Homo sapiens]; 1400 mM-1 s-1 for Inosine (wild-type, pH 7.5, 25°C) [Bos taurus]
Variants: N123L/R210Q (mutation of bovine enzyme toward human enzyme. Steady-state kinetic studies indicate unchanged catalytic activity, the mutant enzyme has higher affinity for inhibitors that are mimics of a late dissociative transition state) [Bos taurus]; V39T/N123L/R210Q (mutation of bovine enzyme toward human enzyme. Steady-state kinetic studies indicate unchanged catalytic activity, while presteady-state studies indicate that the chemical step is slower in the triple mutant. The mutant enzyme has higher affinity for inhibitors that are mimics of a late dissociative transition state. Mutant displays a highly dissociative SN1 transition state with low bond order to the leaving group, a transition state different from the native enzyme, with significant nucleophilic participation at the transition state) [Bos taurus]

Edwards, A.A.; Mason, J.M.; Clinch, K.; Tyler, P.C.; Evans, G.B.; Schramm, V.L. Altered enthalpy-entropy compensation in picomolar transition state analogues of human purine nucleoside phosphorylase (2009), Biochemistry, 48, 5226-5238.
Organisms: Homo sapiens
Protein: PNP (P00491)
Inhibitors (-): thermodynamics for binding the immucillins to the first subunit of human purine nucleoside phosphorylase. Titrations of purine nucleoside phosphorylase using isothermal calorimetry indicate that binding of a structurally rigid first-generation immucillin-H is driven by large negative enthalpy values with a substantial entropic penalty. The tightest-binding inhibitors have increased conformational flexibility. Despite their conformational freedom in solution, flexible inhibitors bind with high affinity because of reduced entropic penalties. Entropic penalties are proposed to arise from conformational freezing of the purine nucleoside phosphorylase-inhibitor complex with the entropy term dominated by protein dynamics. The conformationally flexible immucillins reduce the system entropic penalty. Disrupting the ribosyl 5'-hydroxyl interaction of transition state analogues with purine nucleoside phosphorylase causes favorable entropy of binding. Tight binding of the immucillins is characterized by large enthalpic contributions, emphasizing their similarity to the transition state

Edwards, A.A.; Tipton, J.D.; Brenowitz, M.D.; Emmett, M.R.; Marshall, A.G.; Evans, G.B.; Tyler, P.C.; Schramm, V.L. Conformational States of human purine nucleoside phosphorylase at rest, at work, and with transition state analogues (2010), Biochemistry, 49, 2058-2067.
Organisms: Homo sapiens
Protein: PNP (P00491)
Crystal structure: conformational states in complex with transition state analogues Immucillin-H and DATMe-Immucillin-H. The (purine nucelotide phosphorylase)3(PO4)3 ImmH-complex is more compact by sedimentation rate than the other complexes. Purine nucelotide phosphorylase protein conformation of dynamic motion correlates more closely with entropy of binding than with affinity. Catalytically active turnover with saturated substrate sites causes less change in peptide amide deuterium exchange and sedimentation rates than binding of transition state analogues. DATMe-Immucilin-H more closely mimics the transition of human PNP than does Immucilin-H and achieves strong binding interactions at the catalytic site while causing relatively modest alterations of the protein dynamic motion

Kamath, V.P.; Xue, J.; Juarez-Brambila, J.J.; Morris, C.B.; Ganorkar, R.; Morris, P.E. Synthesis of analogs of forodesine HCl, a human purine nucleoside phosphorylase inhibitor-Part I (2009), Bioorg. Med. Chem. Lett., 19, 2624-2626.
Organisms: Homo sapiens
Inhibitors (-): 6-[(2S,3S,4R,5R)-3,4-dihydroxy-5-(hydroxymethyl)pyrrolidin-2-yl]-3,5-dihydro-4H-pyrrolo[3,2-d]pyrimidin-4-one; 7-[(2S,3R,4S)-3,4-dihydroxy-2-(hydroxymethyl)pyrrolidin-2-yl]-3,5-dihydro-4H-pyrrolo[3,2-d]pyrimidin-4-one; 7-[(2S,3S,4R,5R)-3,4-dihydroxy-5-(hydroxymethyl)pyrrolidin-2-yl]-3,5-dihydro-4H-pyrrolo[3,2-d]pyrimidin-4-one (i.e. forodesine); 7-[(2S,3S,4R,5R)-3,4-dihydroxy-5-(hydroxymethyl)pyrrolidin-2-yl]-4-oxo-4,5-dihydro-3H-pyrrolo[3,2-d]pyrimidine-6-carboxylic acid
IC50: IC50 values of compounds 6-[(2S,3S,4R,5R)-3,4-dihydroxy-5-(hydroxymethyl)pyrrolidin-2-yl]-3,5-dihydro-4H-pyrrolo[3,2-d]pyrimidin-4-one, 7-[(2S,3R,4S)-3,4-dihydroxy-2-(hydroxymethyl)pyrrolidin-2-yl]-3,5-dihydro-4H-pyrrolo[3,2-d]pyrimidin-4-one, and 7-[(2S,3S,4R,5R)-3,4-dihydroxy-5-(hydroxymethyl)pyrrolidin-2-yl]-4-oxo-4,5-dihydro-3H-pyrrolo[3,2-d]pyrimidine-6-carboxylic acid are in the range of 100-300 nM

Castilho, M.S.; Postigo, M.P.; Pereira, H.M.; Oliva, G.; Andricopulo, A.D. Structural basis for selective inhibition of purine nucleoside phosphorylase from Schistosoma mansoni: kinetic and structural studies (2010), Bioorg. Med. Chem., 18, 1421-1427.
Organisms: Homo sapiens, Schistosoma mansoni
Protein: PNP (P00491) [Homo sapiens]
Inhibitors (-): 2-amino-7-(pyridin-2-ylmethyl)-3,5-dihydro-4H-pyrrolo[3,2-d]pyrimidin-4-one [Homo sapiens, Schistosoma mansoni]; 2-amino-7-[4-(benzyloxy)benzyl]-3,5-dihydro-4H-pyrrolo[3,2-d]pyrimidin-4-one [Homo sapiens, Schistosoma mansoni]; 2-amino-7-[4-(propan-2-yl)benzyl]-3,5-dihydro-4H-pyrrolo[3,2-d]pyrimidin-4-one (1.8fold selectivity for Schistosoma enzyme over human enzyme) [Homo sapiens, Schistosoma mansoni]; 3-[(2R,5S)-3,4-dihydroxy-5-(hydroxymethyl)tetrahydrofuran-2-yl]-3,6-dihydro-7H-pyrazolo[4,3-d]pyrimidin-7-one (6.4fold selectivity for Schistosoma enzyme over human enzyme) [Homo sapiens, Schistosoma mansoni]
IC50: 0.000023 mM for 2-amino-7-(pyridin-2-ylmethyl)-3,5-dihydro-4H-pyrrolo[3,2-d]pyrimidin-4-one (pH 7.4, 25°C) [Homo sapiens]; 0.00015 mM for 2-amino-7-[4-(propan-2-yl)benzyl]-3,5-dihydro-4H-pyrrolo[3,2-d]pyrimidin-4-one (pH 7.4, 25°C) [Schistosoma mansoni]; 0.00027 mM for 2-amino-7-[4-(propan-2-yl)benzyl]-3,5-dihydro-4H-pyrrolo[3,2-d]pyrimidin-4-one (pH 7.4, 25°C) [Homo sapiens]; 0.0003 mM for 2-amino-7-[4-(benzyloxy)benzyl]-3,5-dihydro-4H-pyrrolo[3,2-d]pyrimidin-4-one (pH 7.4, 25°C) [Homo sapiens]; 0.0005 mM for 2-amino-7-[4-(benzyloxy)benzyl]-3,5-dihydro-4H-pyrrolo[3,2-d]pyrimidin-4-one (pH 7.4, 25°C) [Schistosoma mansoni]; 0.007 mM for 2-amino-7-(pyridin-2-ylmethyl)-3,5-dihydro-4H-pyrrolo[3,2-d]pyrimidin-4-one (pH 7.4, 25°C) [Schistosoma mansoni]; 0.047 mM for 3-[(2R,5S)-3,4-dihydroxy-5-(hydroxymethyl)tetrahydrofuran-2-yl]-3,6-dihydro-7H-pyrazolo[4,3-d]pyrimidin-7-one (pH 7.4, 25°C) [Schistosoma mansoni]; 0.3 mM for 3-[(2R,5S)-3,4-dihydroxy-5-(hydroxymethyl)tetrahydrofuran-2-yl]-3,6-dihydro-7H-pyrazolo[4,3-d]pyrimidin-7-one (pH 7.4, 25°C) [Homo sapiens]

Timmers, L.F.; Caceres, R.A.; Dias, R.; Basso, L.A.; Santos, D.S.; de Azevedo, W.F. Molecular modeling, dynamics and docking studies of purine nucleoside phosphorylase from Streptococcus pyogenes (2009), Biophys. Chem., 142, 7-16.
Organisms: Streptococcus pyogenes
Crystal structure: structural model of enzyme in complex with ligands guanine, guanosine, 3-deoxyguanosine, 7-methyl-6-thio-guanosine, acyclovir, and inosine. Molecular dynamics simulation and comparison with human enzyme

Cao, Y.; Wang, J.; Xu, Y.; Li, G. Sensing purine nucleoside phosphorylase activity by using silver nanoparticles (2010), Biosens. Bioelectron., 25, 1032-1036.
Organisms: Homo sapiens
Source tissue: commercial preparation
Application: analysis (electrochemical biosensor to assay purine nucleoside phosphorylase activity based on the facilitation of sliver nanoparticles, which are modified on an electrode surface, to the electron transfer reactivity of guanosine and guanine. Assay displays a broad linear range of 4-20 units/ml with a detection limit of 0.1 unit/ml. Additional development development of a rapid UVยvis spectroscopy assay method for PNP activity)

Cai, X.; Zhou, J.; Chang, Y.; Sun, X.; Li, P.; Lin, J. Targeting gene therapy for hepatocarcinoma cells with the E. coli purine nucleoside phosphorylase suicide gene system directed by a chimeric alpha-fetoprotein promoter (2008), Cancer Lett., 264, 71-82.
Organisms: Escherichia coli
Cloning: expression of the Escherichia coli purine nucleoside phosphorylase/9-(2-deoxy-beta-dribofuranosyl)-6-methylpurine suicide gene system in human hepatocarcinoma cells
Application: medicine (expression of the Escherichia coli purine nucleoside phosphorylase/9-(2-deoxy-beta-dribofuranosyl)-6-methylpurine suicide gene system in human hepatocarcinoma cells together with a chimeric human alpha-fetoprotein promoter. In the presence of hypoxia, the Escherichia coli purine nucleoside phosphorylase gene directed by the human promoter is specifically expressed in two human hepatocarcinoma cell lines and, the therapy yields significant and selective cytotoxicity in both alpha-fetoprotein-positive and low-alpha-fetoprotein-generating hepatocarcinoma cells)

Glavas-Obrovac, L.; Suver, M.; Hikishima, S.; Hashimoto, M.; Yokomatsu, T.; Magnowska, L.; Bzowska, A. Antiproliferative activity of purine nucleoside phosphorylase multisubstrate analogue inhibitors containing difluoromethylene phosphonic acid against leukaemia and lymphoma cells (2010), Chem. Biol. Drug Des., 75, 392-399.
Organisms: Bos taurus, Homo sapiens
Inhibitors (-): (+/-)-cis-1,1-difluoro-2-(tetrahydro-3-piranyl)ethylphosphonic acid with (hypoxanthine-9-yl)methyl aglycone (multisubstrate analogue inhibitor) [Bos taurus, Homo sapiens]; 9-(2'-benzyl-5',5'-difluoro-5'-phosphonopentyl)guanine (multisubstrate analogue inhibitor) [Bos taurus, Homo sapiens]; 9-(5',5'-difluoro-5'-phosphonobutyl)-9-deazaguanine (multisubstrate analogue inhibitor) [Bos taurus, Homo sapiens]; 9-(5',5'-difluoro-5'-phosphonoheptyl)-9-deazaguanine (multisubstrate analogue inhibitor) [Bos taurus, Homo sapiens]; 9-deazaguanine (multisubstrate analogue inhibitor) [Bos taurus, Homo sapiens]; multisubstrate analogue inhibitors with 9-deazaguanine aglycone have better anti-leukaemic and anti-lymphoma activities compared to the guanine and hypoxanthine analogues, and applied in the concentration of 100 microM, cause a statistically significant decrease in the cell viability in all human leukemia and lymphoma cells used. No differences are observed between the effects on the growth of tumour cells sensible to the inhibition of purine nucleoside phosphorylase, such as human adult T-cell leukemia and lymphoma cells, and other investigated cells [Homo sapiens]
Ki: 0.0000044 mM for 9-(5',5'-difluoro-5'-phosphonobutyl)-9-deazaguanine (pH 7.0, 25°C) [Bos taurus]; 0.0000053 mM for 9-(5',5'-difluoro-5'-phosphonoheptyl)-9-deazaguanine (erythrocyte enzyme, pH 7.0, 25°C) [Homo sapiens]; 0.0000056 mM for 9-deazaguanine (erythrocyte enzyme, pH 7.0, 25°C) [Homo sapiens]; 0.0000057 mM for 9-(5',5'-difluoro-5'-phosphonoheptyl)-9-deazaguanine (pH 7.0, 25°C) [Bos taurus]; 0.0000061 mM for 9-deazaguanine (pH 7.0, 25°C) [Bos taurus]; 0.0000072 mM for (+/-)-cis-1,1-difluoro-2-(tetrahydro-3-piranyl)ethylphosphonic acid with (hypoxanthine-9-yl)methyl aglycone (erythrocyte enzyme, pH 7.0, 25°C) [Homo sapiens]; 0.0000075 mM for 9-(2'-benzyl-5',5'-difluoro-5'-phosphonopentyl)guanine (pH 7.0, 25°C) [Bos taurus]; 0.0000076 mM for 9-(2'-benzyl-5',5'-difluoro-5'-phosphonopentyl)guanine (erythrocyte enzyme, pH 7.0, 25°C) [Homo sapiens]; 0.0000081 mM for 9-(5',5'-difluoro-5'-phosphonobutyl)-9-deazaguanine (erythrocyte enzyme, pH 7.0, 25°C) [Homo sapiens]; 0.0000112 mM for (+/-)-cis-1,1-difluoro-2-(tetrahydro-3-piranyl)ethylphosphonic acid with (hypoxanthine-9-yl)methyl aglycone (pH 7.0, 25°C) [Bos taurus]
Source tissue: CCRF-CEM cell [Homo sapiens]; erythrocyte [Homo sapiens]; HL-60 cell [Homo sapiens]; HUT-78 cell [Homo sapiens]; JURKAT cell [Homo sapiens]; K-562 cell [Homo sapiens]; lymphocyte [Homo sapiens]; MOLT cell [Homo sapiens]; RAJI cell [Homo sapiens]; spleen (of calf) [Bos taurus]